Caption: Following activation, GSK3β triggers a variety of signaling pathways, including Wnt/β-catenin pathway, NRF2 pathway, NF-κB pathway, and TGF-β/Smad pathway, which are likely implicated in the regulation of cellular function and homeostasis by GSK3β. Beyond these pathways, GSK3β plays an important role in cytoskeletal remodeling and mitochondrial regulation, impacting cellular motility, structural integrity and viability. AKI, acute kidney injury; CBP, CREB-binding proteins; CK1, casein kinase 1; CREB, cAMP response element-binding protein; CRMP2, collapsin response mediator protein 2; MPT, mitochondria permeability transition; NRF2, NF-E2-related factor 2; P, phosphorylation; Ub, ubiquitin; VDAC, voltage-dependent anion channel. The diagram was drawn by Figdraw
Paper: Glycogen synthase kinase 3β: a key player in progressive chronic kidney disease. Mingzhuo Zhang, et al. Clin Sci (Lond). 2025 Jun;139(12). PMC12238819, F4
Pathway figure: GSK3B signaling pathways
